# NADH-ubiquinone oxidoreductase chain 5 (gene ND5, UniProt B1P0N5, BMDBP00298)

Organism: Bos taurus
Type: enzyme
General function: Energy production and conversion
Specific function: Core subunit of the mitochondrial membrane respiratory chain NADH dehydrogenase (Complex I) that is believed to belong to the minimal assembly required for catalysis. Complex I functions in the transfer of electrons from NADH to the respiratory chain. The immediate electron acceptor for the enzyme is believed to be ubiquinone.

## Associated metabolites
NAD; Ubiquinol; QH2; NADH; Ubiquinone; Ubiquinol-6